Text mining of the figure suggests these Homo sapiens genes: NOTCH1, 108348016, GFAP, HES5

Caption: cAMP/PKA/CREB and NICD/RBPJκ signaling regulate the expression of the astrocytic marker GFAP and the Notch pathway components (Notch1 receptor and Hes5 transcription factor) during astrocytic differentiation of C6 cells.
Paper: Involvement of the Notch pathway in terminal astrocytic differentiation: role of PKA. Carla Angulo-Rojo, et al. ASN Neuro. 2013;5(5):e00130. PMC3891361, F8
Pathway figure: Involvement of the Notch pathway in terminal astrocytic differentiation: role of PKA
